protective electron sinks in the thylakoid membrane (PSII to PTOX) (MetaCyc pathway; reactions matched in BKMS-react)

- photosystem II (EC 1.10.3.9) [Arabidopsis thaliana psbA, psbD]: 2 H2O + 2 plastoquinone + 4 hnu = O2 + 2 plastoquinol
   note: natural substrates, generic
   ids: MetaCyc PSII-RXN; BRENDA BR49580
-  (EC 1.1.3): plastoquinol + dioxygen + H+ = plastoquinone + H+ + H2O
   note: natural substrates
   ids: MetaCyc RXN1YI0-15
Gene names in square brackets are Swiss-Prot proteins with that EC number.